iECIAI39_1322: Methylglyoxal Metabolism
Organism: Escherichia coli IAI39
9 reactions and 8 genes.

1. Aminoacetone:oxygen oxidoreductase(deaminating)(flavin-containing) (AACTOOR), EC 1.4.3.4, 1.4.3.21, 1.4.3.6
   Aminoacetone + H2O + O2 → Hydrogen peroxide + Methylglyoxal + Ammonium  (cytosol)

2. Aldose reductase (methylglyoxal) (ALR2), EC 1.1.1.-
   H+ + Methylglyoxal + Nicotinamide adenine dinucleotide phosphate - reduced → Acetol cytosol + Nicotinamide adenine dinucleotide phosphate  (cytosol)
   Genes: dkgA or dkgB or yeaE or yghZ

3. Glyoxalase III (GLYOX3), EC 4.2.1.130
   H2O + Methylglyoxal → H+ + D-Lactate  (cytosol)

4. D-Lactaldehyde:NAD+ 1-oxidoreductase (LALDO2x), EC 1.1.1.79, 1.1.1.78
   H+ + Methylglyoxal + Nicotinamide adenine dinucleotide - reduced → D-Lactaldehyde + Nicotinamide adenine dinucleotide  (cytosol)
   Genes: gldA

5. Lacaldehyde reductase (R-propane-1,2-diol forming) (LCARR), EC 1.1.1.77
   H+ + D-Lactaldehyde + Nicotinamide adenine dinucleotide - reduced ⇌ (R)-Propane-1,2-diol + Nicotinamide adenine dinucleotide  (cytosol)

6. L-Lactaldehyde:NADP+ 1-oxidoreductase (LALDO3), EC 1.1.1.283, 1.2.1.49
   H+ + Methylglyoxal + Nicotinamide adenine dinucleotide phosphate - reduced → L-Lactaldehyde + Nicotinamide adenine dinucleotide phosphate  (cytosol)

7. Lactoylglutathione lyase (LGTHL), EC 4.4.1.5
   Reduced glutathione + Methylglyoxal → (R)-S-Lactoylglutathione  (cytosol)
   Genes: gloA

8. Hydroxyacylglutathione hydrolase (GLYOX), EC 3.1.2.6
   H2O + (R)-S-Lactoylglutathione → Reduced glutathione + H+ + D-Lactate  (cytosol)
   Genes: gloB

9. Methylglyoxal synthase (MGSA), EC 4.2.3.3
   Dihydroxyacetone phosphate → Methylglyoxal + Phosphate  (cytosol)
   Genes: mgsA